Possible Homo sapiens genes, matched automatically to the figure's text: HK2, EGLN2, HSPA9

Caption: The glycolytic pathway in normal and KSHV-infected and -transformed cells. A The glycolysis is tightly linked to the oxygen level in normal cells. Under normoxia, the glucose is metabolized to pyruvate that fuels the TCA cycle and is coupled with oxidative phosphorylation to generate copious ATP. Under hypoxia, the glucose is metabolized to pyruvate, which is converted to lactate. B KSHV-encoded miRNA cluster and vGPCR induce the aerobic glycolysis in short-term KSHV-infected endothelial cells by upregulating HIF1α and inhibiting mitochondria. C KSHV-encoded miRNA cluster and vFLIP suppress the glycolysis and oxidative phosphorylation by NF-κB-mediated downregulation of GLUT1 and GLUT3
Paper: Metabolic reprogramming and metabolic sensors in KSHV-induced cancers and KSHV infection. Tingting Li, et al. Cell Biosci. 2021;11:176. PMC8475840, F1
Pathway figure: Metabolic reprogramming and metabolic sensors in KSHV-induced cancers and KSHV infection
